Glycine biosynthesis in Nitrobacter hamburgensis (strain DSM 10229 / NCIMB 13809 / X14)

Class: Amino-acid biosynthesis

Sub-pathway: glycine from L-serine
Step 1 of 1: Serine hydroxymethyltransferase, gene glyA (Nham_1814), UniProt Q1QMB9, EC 2.1.2.1
  (6R)-5,10-methylene-5,6,7,8-tetrahydrofolate + glycine + H2O = (6S)-5,6,7,8-tetrahydrofolate + L-serine [RHEA:15481]
  Cofactors: pyridoxal 5'-phosphate
  Location: Cytoplasm
  Evidence for the pathway: by sequence model
